EC 2.8.1.14: tRNA-5-taurinomethyluridine 2-sulfurtransferase (BRENDA)
MetaCyc pathways: tRNA-uridine 2-thiolation (mammalian mitochondria)

Protein:
- Homo sapiens, Saccharomyces cerevisiae [Armengod 2014]

Natural substrates and products:
- a [protein]-S-sulfanyl-L-cysteine + 5-taurinomethyluridine34 in tRNA + ATP + reduced acceptor -> a [protein]-L-cysteine + 5-taurinomethyl-2-thiouridine34 in tRNA + AMP + diphosphate + acceptor; Homo sapiens, Saccharomyces cerevisiae [Armengod 2014]

Names used:
- MTO2; Homo sapiens, Saccharomyces cerevisiae [Armengod 2014]
- MTU1; Homo sapiens, Saccharomyces cerevisiae [Armengod 2014]
- SLM3; Saccharomyces cerevisiae [Armengod 2014]
- TRMU; Homo sapiens [Armengod 2014]

References:
[Armengod 2014] Armengod, M.E.; Meseguer, S.; Villarroya, M.; Prado, S.; Moukadiri, I.; Ruiz-Partida, R.; Garzon, M.J.; Navarro-Gonzalez, C.; Martinez-Zamora, A. Modification of the wobble uridine in bacterial and mitochondrial tRNAs reading NNA/NNG triplets of 2-codon boxes (2014), RNA Biol., 11, 1495-1507.